Mitotane
Chrysemys picta, Comparative Toxicogenomics Database, MeSH D008939

Interactions in context:
- Mitotane inhibits the reaction [[6-fluorotestosterone co-treated with Norgestrel] binds to and results in increased activity of AR protein] (PMID 33049310)
- Mitotane binds to and results in increased activity of ESR1 protein (PMID 33049310)
